Reaction: PMF [side 1] + Tyrosyl-Arginyl-Glutamate [side 1] = PMF [side 2] + Tyrosyl-Arginyl-Glutamate [side 2]
Mass and charge balanced. Transport between compartments.
Compounds:
- PMF (MNXM01; mnx:PMF), H, charge 1, SMILES [H+]
- Tyrosyl-Arginyl-Glutamate (MNXM744959; biggM:tyrargglu), C20H30N6O7, charge 0, SMILES NC(=[NH2+])NCCC[C@H](NC(=O)[C@H](N)CC1=CC=C(O)C=C1)C(=O)N[C@H](CCC(=O)[O-])C(=O)O

The same reaction in each source database:
- BiGG: H+ [cytosol] + Tyrosyl-Arginyl-Glutamate [cytosol] = H+ [extracellular] + Tyrosyl-Arginyl-Glutamate [extracellular]

Names: Transport of TyrArgGlu, Extracellular

Source identifiers: BiGG TYRARGGLUt
MetaNetX MNXR163132
